Organism: Pseudomonas aeruginosa PAO1
Location: Cytoplasmic Membrane
General function: alkane catabolic process, lipid metabolic process
Specific function: alkane 1-monooxygenase activity

## Gene Ontology
Function: alkane 1-monooxygenase activity
Process: alkane catabolic process; lipid metabolic process

Protein: alkane-1-monooxygenase 2 (alkB2, PA1525); also called alkB